5-carboxy-2-methyl-3-oxopentanoyl-CoA (cpd34117) in ModelSEED biochemistry

formula C28H39N7O20P3S, charge -5, mass 918.632; SMILES CC(C(=O)CCC(=O)[O-])C(=O)SCCNC(=O)CCNC(=O)[C@H](O)C(C)(C)COP(=O)([O-])OP(=O)([O-])OC[C@H]1O[C@@H](n2cnc3c(N)ncnc32)[C@H](O)[C@@H]1OP(=O)([O-])[O-]; InChIKey UWOOJOPCLUWMNB-UPARZHAISA-I

MetaCyc CPD-21420

Formed in:
- Succinyl-CoA + Propionyl-CoA <=> CoA + 5-carboxy-2-methyl-3-oxopentanoyl-CoA (rxn47297)
Consumed in:
- Acetyl-CoA + 5-carboxy-2-methyl-3-oxopentanoyl-CoA <=> CoA + 7-carboxy-4-methyl-3,5-dioxoheptanoyl-CoA (rxn45581)